2-oxobutanoate + CoA = propanoyl-CoA + formate
Rhea reaction RHEA:28054

Left side:
- 2-oxobutanoate: CHEBI:16763; formula C4H5O3, charge -1; SMILES CCC(=O)C(=O)[O-]
- CoA [coenzyme A(4−)]: CHEBI:57287; formula C21H32N7O16P3S, charge -4; SMILES CC(C)(COP(=O)([O-])OP(=O)([O-])OC[C@H]1O[C@@H](n2cnc3c(N)ncnc32)[C@H](O)[C@@H]1OP(=O)([O-])[O-])[C@@H](O)C(=O)NCCC(=O)NCCS
Right side:
- propanoyl-CoA [propionyl-CoA(4−)]: CHEBI:57392; formula C24H36N7O17P3S, charge -4; SMILES CCC(=O)SCCNC(=O)CCNC(=O)[C@H](O)C(C)(C)COP(=O)([O-])OP(=O)([O-])OC[C@H]1O[C@@H](n2cnc3c(N)ncnc32)[C@H](O)[C@@H]1OP(=O)([O-])[O-]
- formate: CHEBI:15740; formula CHO2, charge -1; SMILES O=C[O-]
Reaction SMILES (left to right): CCC(=O)C(=O)[O-].CC(C)(COP(=O)([O-])OP(=O)([O-])OC[C@H]1O[C@@H](N2C=NC3=C2N=CN=C3N)[C@H](O)[C@@H]1OP(=O)([O-])[O-])[C@@H](O)C(=O)NCCC(=O)NCCS>>CCC(=O)SCCNC(=O)CCNC(=O)[C@H](O)C(C)(C)COP(=O)([O-])OP(=O)([O-])OC[C@H]1O[C@@H](N2C=NC3=C2N=CN=C3N)[C@H](O)[C@@H]1OP(=O)([O-])[O-].[H]C(=O)[O-]
Status: approved, chemically balanced.
Gene Ontology function: GO:0043875 2-ketobutyrate formate-lyase activity
Cross-references: EcoCyc KETOBUTFORMLY-RXN; MetaCyc KETOBUTFORMLY-RXN; KEGG R06987

Enzymes curated in Swiss-Prot (1 proteins, 1 organisms):
- Escherichia coli (strain K12): tdcE, PFL-like enzyme TdcE (P42632; physiological direction left-to-right; experimental; PMID:9484901)

Literature: PMID:9657990, PMID:9484901
